MNXR197349: L-xylulose transport via diffusion (extracellular to periplasm)

Reaction: Lyxulose [side 1] = Lyxulose [side 2]
Mass and charge balanced. Transport between compartments.
Compounds:
- Lyxulose (MNXM1371094; chebi:165240), C5H10O5, charge 0, SMILES OCC1(O)OC[C@H](O)[C@H]1O

The same reaction in each source database:
- ModelSEED rxn09387 (L-xylulose transport via diffusion (extracellular to periplasm); L-xylulose transport via diffusion; XYLUtex): L-Lyxulose [inside] = L-Lyxulose [outside]
- ModelSEED rxn29479 (TRANS-RXNAVI-26433.ce.brachyexp.L-XYLULOSE_L-XYLULOSE; L-xylulose transport via diffusion): L-Lyxulose [outside] = L-Lyxulose [inside]
- ModelSEED rxn32482 (L-xylulose transport via diffusion; TR_met944_c_x): L-Lyxulose [inside] = L-Lyxulose [outside]
